YPR114W (SGD:S000006318)
GO-CAM causal activity model. Organism: Saccharomyces cerevisiae S288C.

Annotated activities:
- ALE2 has lysophosphatidylethanolamine acyltransferase activity; part of phosphatidylethanolamine acyl-chain remodeling [direct assay, mutant phenotype: PMID 39970228]
Other statements:
- ALE2 (located in endoplasmic reticulum) [high throughput direct assay: PMID 14562095]